Reaction: H+ + NADPH + O2 + Kaur-16-en-18-ol <-> 2 H2O + NADP+ + Kaur-16-en-18-al (SABIO-RK)
Pathways: Biosynthesis of secondary metabolites; Diterpenoid biosynthesis; Metabolic pathways
KEGG Reaction: R06292

Arabidopsis thaliana: ent-kaurene monooxygenase (EC 1.14.14.86), KO (Q93ZB2). Source: Characterization of the kaurene oxidase CYP701A3, a multifunctional cytochrome P450 from gibberellin biosynthesis (PMID 20698828).
  H+ + NADPH + O2 + Kaur-16-en-18-ol => Kaur-16-en-18-al + H2O + NADP+; rate law Michaelis-Menten; recombinant; pH 8; kcat/Km(Kaur-16-en-18-ol) 90 ± 10 l g^-1 s^-1, kcat 5.333e-07 ± 1e-07 mol s^-1 g^-1, concentration(Kaur-16-en-18-ol) 0 to 0.00015 M, Km(Kaur-16-en-18-ol) 6e-06 ± 1e-06 M, concentration(NADPH) 5e-05 M